# Reproterol hydrochloride (USAN)
KEGG drug D05718

## Properties
- Formula: C18H23N5O5. HCl
- Exact mass: 425.1466
- Mol weight: 425.87

## Efficacy
- Bronchodilator, beta2-Adrenergic receptor agonist

## Targets
- ADRB2

## Pathways of the targets
- Calcium signaling pathway (hsa04020)
- cAMP signaling pathway (hsa04024)
- Neuroactive ligand-receptor interaction (hsa04080)

## Interactions
- Drug interaction

## Class
- Cardiovascular agent
- DG01456  Adrenergic receptor agonist
- DG01455  beta-Adrenergic receptor agonist
- DG01452  beta2-Adrenergic receptor agonist

## Classification
- Anatomical Therapeutic Chemical (ATC) classification > R RESPIRATORY SYSTEM > R03 DRUGS FOR OBSTRUCTIVE AIRWAY DISEASES > R03A ADRENERGICS, INHALANTS > R03AC Selective beta-2-adrenoreceptor agonists > R03AC15 Reproterol
- Anatomical Therapeutic Chemical (ATC) classification > R RESPIRATORY SYSTEM > R03 DRUGS FOR OBSTRUCTIVE AIRWAY DISEASES > R03C ADRENERGICS FOR SYSTEMIC USE > R03CC Selective beta-2-adrenoreceptor agonists > R03CC14 Reproterol
- Drug groups > Cardiovascular agent > DG01456  Adrenergic receptor agonist > DG01455  beta-Adrenergic receptor agonist > DG01452  beta2-Adrenergic receptor agonist > DG01054  Reproterol
- Target-based classification of drugs > G Protein-coupled receptors > Rhodopsin family > Adrenaline > ADRB2

## Comment
- Phenethylamine derivative
- ATC code: R03AC15 R03CC14
- Chemical structure group: DG01054

## Cross-references
- CAS: 13055-82-8
- PubChem: 47207379
- LigandBox: D05718
- J-GLOBAL: J320.992J
